Organism: Escherichia coli O157:H7 (strain EC4115 / EHEC)

Member: Bifunctional protein GlmU, gene glmU (ECH74115_5166), UniProt B5YXD4, EC 2.7.7.23, 2.3.1.157
  alpha-D-glucosamine 1-phosphate + acetyl-CoA = N-acetyl-alpha-D-glucosamine 1-phosphate + CoA + H(+) [RHEA:13725]
  N-acetyl-alpha-D-glucosamine 1-phosphate + UTP + H(+) = UDP-N-acetyl-alpha-D-glucosamine + diphosphate [RHEA:13509]
  Cofactors: Mg(2+)
  Location: Cytoplasm
  Function: Catalyzes the last two sequential reactions in the de novo biosynthetic pathway for UDP-N-acetylglucosamine (UDP-GlcNAc). The C-terminal domain catalyzes the transfer of acetyl group from acetyl coenzyme A to glucosamine-1-phosphate (GlcN-1-P) to produce N-acetylglucosamine-1-phosphate (GlcNAc-1-P), which is converted into UDP-GlcNAc by the transfer of uridine 5-monophosphate (from uridine 5-triphosphate), a reaction catalyzed by the N-terminal domain.
  Evidence for the pathway: by sequence model

Pathway: LPS lipid A biosynthesis (bacterial outer membrane biogenesis) in Escherichia coli O157:H7 (strain EC4115 / EHEC).
